C1b-C4a:S1a+*-*+O4a:C1b-C1b
KEGG reaction class RC02444 (atom-type changes at the reaction centre, the different atoms and the matched atoms)

## Substrate-product pairs
* L-Homocysteine / L-Aspartate 4-semialdehyde
* Sulfoacetaldehyde / Coenzyme M
* 7-Oxoheptanoic acid / 7-Mercaptoheptanoic acid

## Reactions
* [Protein]-S-sulfanyl-L-cysteine + Sulfoacetaldehyde + 4 Reduced ferredoxin + 4 H+ <=> [Protein]-L-cysteine + Coenzyme M + 4 Oxidized ferredoxin (R09153)
* 7-Oxoheptanoic acid <=> 7-Mercaptoheptanoic acid (R10397)
* Hydrogen sulfide + L-Aspartate 4-semialdehyde + 2 Reduced ferredoxin + 2 H+ <=> L-Homocysteine + H2O + 2 Oxidized ferredoxin (R12505)

## Pathways
* Cysteine and methionine metabolism (rn00270)
* Methane metabolism (rn00680)
* Metabolic pathways (rn01100)
* Microbial metabolism in diverse environments (rn01120)
* Biosynthesis of cofactors (rn01240)

## Orthologs
* L-aspartate semialdehyde sulfurtransferase [EC:2.8.1.16] (K23975)
* L-aspartate semialdehyde sulfurtransferase ferredoxin (K23976)
* sulfoacetaldehyde sulfurtransferase [EC:2.8.1.17] (K28715)
